Pathway figure: Main Ca2+ influx pathways regulating Ca2+-sparks in young and aged mesenteric vascular smooth muscle cells (VSMCs)
Paper: Arterial elementary calcium signaling in aging. Mario Kassmann, et al. Aging (Albany NY). 2020 Dec 31;12(24):24476-24478. PMC7803559, F1

Caption: Main Ca2+ influx pathways regulating Ca2+-sparks in young and aged mesenteric vascular smooth muscle cells (VSMCs). Opening of clustered RyRs in the SR produces Ca2+-sparks that activate BKCa channels providing a negative feedback effect on vasoconstriction. CaV1.2 L-type channels contribute to global cytosolic [Ca2+], thereby influencing luminal SR calcium (via SERCA) and generating the majority (75%) of Ca2+-sparks. Caveolae position CaV3.2 T-type channels close to RyRs for extracellular Ca2+-influx to trigger (~25%) Ca2+-sparks. In aged mice VSMCs, this CaV3.2-RyR pathway is lost. Instead, a gadolinium-sensitive Ca2+-influx pathway triggering (20%) Ca2+-sparks is upregulated. Nonselective TRP channels might be involved in this pathway. BKCa, Ca2+-activated K+ channels; RyR2, ryanodine receptor subtype 2; SERCA, sarcoplasmic/endoplasmic calcium pump; SR, sarcoplasmic reticulum.
